Pathway figure: Toward understanding the genetics of regulatory T cells in ovarian cancer
Paper: Toward understanding the genetics of regulatory T cells in ovarian cancer. Melissa S DeRycke, et al. Oncoimmunology. 2013 Jun 1;2(6):e24535. PMC3716752, F1
Candidate Homo sapiens genes, from OCR of the figure and alias matching: RGS1, FOXP3, CD80, APC, CTLA4, TNF

Caption: Figure 1. Genes with variants associated with ovarian cancer survival. Normal functions of genes involved in the biology of regulatory T cells (Tregs) are shown. (A) Tregs express more RGS1 than effector T cells (Teffs), resulting in reduced chemotactic migration. SNPs in RGS1 may increase the responsiveness of Tregs to chemotactic signals, allowing them to accumulated within tumors and to establish an immunosuppressive microenvironment. (B) Garpin (GARP) is a surface-bound receptor for latency-associated peptide (LAP)-bound transforming growth factor β (TGFβ). TGFβ-bound GARP can promote the acquisition of a regulatory phenotype by naïve T cells (Tnaïve) cells, hence converting them in induced Tregs (iTregs) and upregulate the transcription factor FOXP3 in Tregs. SNPs in LRRC32 (encoding GARP) may increase its expression levels, stability or activation status, resulting in the propagation of an immunosuppressive phenotype in the microenvironment of mucinous tumors. (C) The ligation of OX40 on the surface of Tregs results in decreased FOXP3 expression and limits their survival. SNPs in TNFRSF4 (encoding OX40) may abrogate this process, resulting in increased Treg survival and functions in mucinous tumors. GITR ligation may affect Tregs directly or indirectly. The ligation of GITR expressed on Tregs increases their proliferation and immunosuppressive functions. The activation of GITR expressed on effector T cells also increases their proliferation, which in turn can prevent the expansion of Tregs. SNPs in TNFRSF18 (encoding GITR) may increase GITR levels or activity, amplifying the immunosuppressive phenotype of mucinous tumors. Alternatively, SNPs in TNFRSF18 may reduce downstream Teff functions, resulting in decreased tumor clearance. (D) CD80 expressed on antigen-presenting cells (APCs) can bind CTLA4 on the surface of Tregs, triggering multiple mechanisms of immunosuppression, including a decreased expression of pro-inflammatory cytokines and the activation of the indoleamine 2,3-dioxygenase (IDO) pathway. SNPs affecting CD80 may increase the affinity of CD80 for CTLA4 in endometrioid tumors, while SNPs in MAD1L1 (which are linked to CD80 expression), may influence the CD80 levels in ovarian cancer patients at large.
